Type XV RTKs: RYK
Class: catalytic receptor

Members:
1. receptor like tyrosine kinase: RYK (receptor like tyrosine kinase)